# 6-(2-Amino-2-carboxyethyl)-7,8-dioxo-1,2,3,4,7,8-hexahydroquinoline-2,4-dicarboxylate
KEGG compound C15599
Also called: 6-(2-Amino-2-carboxyethyl)-7,8-dioxo-1,2,3,4,7,8-hexahydroquinoline-2,4-dicarboxylic acid

Properties
* Formula: C14H14N2O8
* Exact mass: 338.0750
* Mol weight: 338.27

Reactions
* 6-(2-Amino-2-carboxyethyl)-7,8-dioxo-1,2,3,4,7,8-hexahydroquinoline-2,4-dicarboxylate + 3 Oxygen <=> PQQ + 2 Hydrogen peroxide + 2 H2O (R07353, EC 1.3.3.11)

Cross-references
* PubChem: 17396591
* ChEBI: 49081
* J-GLOBAL: J2.048.401B
